Reaction: Cyanide + Undecanal <-> (S)-2-Hydroxydodecanenitrile (SABIO-RK)

Baliospermum montanum: (S)-hydroxynitrile lyase (EC 4.1.2.47), bmhnl (D1MX73). Source: S-selective hydroxynitrile lyase from a plant Baliospermum montanum: molecular characterization of recombinant enzyme (PMID 21352863).
  - Cyanide + Undecanal => (S)-2-Hydroxydodecanenitrile; tissue leaf; rate law Michaelis-Menten; recombinant; pH 4, 25 °C; kcat 1.17 s^-1, kcat/Km(Undecanal) 14 M^-1 s^-1, Km(Undecanal) 0.086 M, Vmax 3.95e-05 mol s^-1 g^-1